Ozone-induced energy (A) and lipid (B) metabolic pathway alterations
Changes in Metabolites Present in Lung Lining Fluid Following Exposure of Humans to Ozone. WanYun Cheng, et al. Toxicol Sci. 2018 Jun 1;163(2):430-439. PMC6348881, Figure 2

Ozone-induced energy (A) and lipid (B) metabolic pathway alterations. Top altered pathways suggested by the KEGG were plotted along with the significantly altered metabolites. Those metabolites that are altered at 1-hour are marked with blue arrows and those that are altered at 24 hours are marked with red arrows.
